RHEA:61200: myricetin 3-O-[beta-D-glucosyl-(1->2)-alpha-L-rhamnoside] + acetyl-CoA = myricetin 3-O-[(6-O-acetyl-beta-D-glucosyl)-(1->2)-alpha-L-rhamnoside] + CoA

Left side:
- myricetin 3-O-[beta-D-glucosyl-(1->2)-alpha-L-rhamnoside] [myricetin 3-O-[β-D-glucosyl-(1→2)-α-L-rhamnoside](1−)]: CHEBI:144429; formula C27H29O17, charge -1; SMILES C[C@@H]1O[C@@H](Oc2c(-c3cc(O)c(O)c(O)c3)oc3cc([O-])cc(O)c3c2=O)[C@H](O[C@@H]2O[C@H](CO)[C@@H](O)[C@H](O)[C@H]2O)[C@H](O)[C@H]1O
- acetyl-CoA [acetyl-CoA(4−)]: CHEBI:57288; formula C23H34N7O17P3S, charge -4; SMILES CC(=O)SCCNC(=O)CCNC(=O)[C@H](O)C(C)(C)COP(=O)([O-])OP(=O)([O-])OC[C@H]1O[C@@H](n2cnc3c(N)ncnc32)[C@H](O)[C@@H]1OP(=O)([O-])[O-]
Right side:
- myricetin 3-O-[(6-O-acetyl-beta-D-glucosyl)-(1->2)-alpha-L-rhamnoside] [myricetin 3-O-[(6-O-acetyl-β-D-glucosyl)-(1→2)-α-L-rhamnoside](1−)]: CHEBI:144447; formula C29H31O18, charge -1; SMILES CC(=O)OC[C@H]1O[C@@H](O[C@H]2[C@H](Oc3c(-c4cc(O)c(O)c(O)c4)oc4cc([O-])cc(O)c4c3=O)O[C@@H](C)[C@H](O)[C@H]2O)[C@H](O)[C@@H](O)[C@@H]1O
- CoA [coenzyme A(4−)]: CHEBI:57287; formula C21H32N7O16P3S, charge -4; SMILES CC(C)(COP(=O)([O-])OP(=O)([O-])OC[C@H]1O[C@@H](n2cnc3c(N)ncnc32)[C@H](O)[C@@H]1OP(=O)([O-])[O-])[C@@H](O)C(=O)NCCC(=O)NCCS
Reaction SMILES (left to right): C[C@@H]1O[C@@H](O/C2=C(\C3=CC(O)=C(O)C(O)=C3)OC3=C(C2=O)C(O)=CC([O-])=C3)[C@H](O[C@@H]2O[C@H](CO)[C@@H](O)[C@H](O)[C@H]2O)[C@H](O)[C@H]1O.CC(=O)SCCNC(=O)CCNC(=O)[C@H](O)C(C)(C)COP(=O)([O-])OP(=O)([O-])OC[C@H]1O[C@@H](N2C=NC3=C2N=CN=C3N)[C@H](O)[C@@H]1OP(=O)([O-])[O-]>>CC(=O)OC[C@H]1O[C@@H](O[C@H]2[C@H](O/C3=C(\C4=CC(O)=C(O)C(O)=C4)OC4=C(C3=O)C(O)=CC([O-])=C4)O[C@@H](C)[C@H](O)[C@H]2O)[C@H](O)[C@@H](O)[C@@H]1O.CC(C)(COP(=O)([O-])OP(=O)([O-])OC[C@H]1O[C@@H](N2C=NC3=C2N=CN=C3N)[C@H](O)[C@@H]1OP(=O)([O-])[O-])[C@@H](O)C(=O)NCCC(=O)NCCS
Status: approved, chemically balanced.

Literature: PMID:29967287
